One subsystem of Pseudomonas aeruginosa PA14 (BioModels MODEL2205090001), a genome-scale metabolic model of Pseudomonas aeruginosa UCBPP-PA14: 3 reactions and 3 genes.
The model assigns no subsystems; reactions are grouped by the KEGG pathway of their KEGG reaction, so a group may be only a fragment of its pathway.

1. 3-hydroxyacyl-[acyl-carrier-protein] dehydratase (n-C18:0), EC 4.2.1.61, 2.3.1.-, 4.2.1.-, 4.2.1.59
   (R)-3-Hydroxyoctadecanoyl-[acyl-carrier protein] → H2O + Trans-octadec-2-enoyl-[acyl-carrier protein]  (cytosol)
   Genes: PA14_17190

2. Fatty-acid-CoA thioesterase (hexadecanoate), EC 3.1.2.22, 3.1.2.2, 3.1.2.-
   H2O + Palmitoyl-CoA (n-C16:0CoA) → CoA + H+ + Hexadecanoate (n-C16:0)  (cytosol)
   Genes: PA14_67510 or PA14_12870

3. Fatty-acid-CoA thioesterase (octadecanoate), EC 3.1.2.2, 3.1.2.-
   H2O + Stearoyl-CoA (n-C18:0CoA) → CoA + H+ + Octadecanoate (n-C18:0)  (cytosol)
   Genes: PA14_12870

Genes: PA14_17190, PA14_67510, PA14_12870

Subsystem: Biosynthesis of unsaturated fatty acids